Relationship between cellular fatty acid (FA) metabolic pathways and observed associations of FAs and enzyme acitivity estimates (EAEs) with colorectal adenomas
Altered saturated and monounsaturated plasma phospholipid fatty acid profiles in adult males with colon adenomas. C. Austin Pickens, et al. Cancer Epidemiol Biomarkers Prev. ;25(3):498-506. PMC4779661, Figure 3

Relationship between cellular fatty acid (FA) metabolic pathways and observed associations of FAs and enzyme acitivity estimates (EAEs) with colorectal adenomas. (A) Lipoproteins and exosomes are the most abundant sources of plasma phospholipid (PPL) FAs. (B) Increased fatty acid synthase (FAS) increases intracellular saturated fatty acids (SFAs). These SFAs have lipotoxic effects causing stearoyl-COA desaturase-1 (SCD-1) expression to increase. Higher concentrations of SFAs and expression SCD-1, increase monounsaturated FA (MUFA) production leading to increased PL MUFA incorporation and cellular enlargement. (C) Visual representation of PA metabolic pathway. PPL FAs appear in white boxes and EAEs appear in gray boxes. The arrow in each box indicates the direction of the association between the substrate and the likelihood of having an adenoma compared to having no colon polyps. A “–“ indicates no observed association. Elovl-6, elongation of very long chain fatty acids-6 EAE; ER, endoplasmic reticulum; SCDn-7, stearoyl-CoA desaturase n-7 EAE; SCDn-9, stearoyl-CoA desaturase n-9 EAE.

Automatic matches of the figure's words to Homo sapiens gene names (unchecked): SCD, ELOVL6, FAS
